Pathway figure: IG20pa and MADD as antagonists in the TRAIL-induced apoptotic pathway
Paper: Alternative splicing as a biomarker and potential target for drug discovery. Kai-qin Le, et al. Acta Pharmacol Sin. 2015 Oct;36(10):1212-1218. PMC4648177, F3
Text mining of the figure suggests these Homo sapiens genes: MADD, FADD, BID
